Reactions and enzymes of one metabolic pathway
1. stearoyl-CoA + 2 ferrocytochrome b5 + O2 + 2 H+ = oleoyl-CoA + 2 ferricytochrome b5 + 2 H2O
   enzyme: stearoyl-CoA 9-desaturase (EC 1.14.19.1) [Homo sapiens SCD5, SCD; Mus musculus Scd1, Scd2, Scd4; Saccharomyces cerevisiae S288C OLE1]
   note: natural substrates, protein
   ids: KEGG R02222; MetaCyc 1.14.19.1-RXN; BRENDA BR40342
2. linoleoyl-CoA + 2 ferrocytochrome b5 + O2 + 2 H+ = gamma-linolenoyl-CoA + 2 ferricytochrome b5 + 2 H2O
   enzyme: acyl-CoA 6-desaturase (EC 1.14.19.3) [Homo sapiens FADS2; Mus musculus Fads2]
   note: natural substrates, protein
   ids: KEGG R03814; MetaCyc 1.14.19.3-RXN; BRENDA BR40397
3. alpha-linolenoyl-CoA + 2 ferrocytochrome b5 + O2 + 2 H+ = stearidonoyl-CoA + 2 ferricytochrome b5 + 2 H2O
   enzyme: acyl-CoA 6-desaturase (EC 1.14.19.3) [Homo sapiens FADS2; Mus musculus Fads2]
   note: natural substrates, protein
   ids: KEGG R07933; MetaCyc RXN-13426; BRENDA BR51360
4. linoleoyl-CoA + H2O = CoA + linoleate
   enzyme:  (EC 3.1.2); palmitoyl-CoA hydrolase (EC 3.1.2.2) [Homo sapiens ACOT11, ACOT13, ACOT1, ACOT2, ACOT4, ACOT8, ACOT9, BAAT, ACOT7, MBLAC2, PLA2G6, PPT1; Mus musculus Acot11, Acot13, Acot1, Acot2, Acot3, Acot5, Acot8, Acot9, Baat, Acot7, Mblac2, Pla2g6; Saccharomyces cerevisiae S288C TES1; Escherichia coli K-12 tesA; Arabidopsis thaliana ACH2]; acyl-CoA hydrolase (EC 3.1.2.20) [Saccharomyces cerevisiae S288C ATF1; Escherichia coli K-12 tesB, yigI; Arabidopsis thaliana CNTE1, ACH2]
   note: natural substrates
   ids: KEGG R08177; MetaCyc LINOLEOYL-RXN; SABIO-RK 6586; BRENDA BS360756
5. stearoyl-[acyl-carrier protein] + reduced ferredoxin + O2 + H+ = oleoyl-[acyl-carrier protein] + oxidized ferredoxin + H2O
   enzyme: stearoyl-[acyl-carrier-protein] 9-desaturase (EC 1.14.19.2) [Arabidopsis thaliana S-ACP-DES1, S-ACP-DES2, S-ACP-DES3, S-ACP-DES4, S-ACP-DES5, S-ACP-DES6, FAB2]
   note: natural substrates
   ids: KEGG R03370; MetaCyc RXN-7903; SABIO-RK 10485; BRENDA BR40398,BS453858
6. palmitoyl-CoA + H2O = CoA + palmitate
   enzyme: carboxylesterase (EC 3.1.1.1) [Homo sapiens CES1, CES2, CES3, CES5A, OVCA2; Mus musculus Ces1c, Ces1d, Ces1e, Ces1f, Ces1, Ces3a, Ces3b, Ces5a, Ovca2; Escherichia coli K-12 frsA; Arabidopsis thaliana CXE11, CXE12, CXE13, CXE16, CXE17, CXE18, CXE1, CXE20, CXE2, CXE3, CXE4, CXE5; Bacillus subtilis subsp. subtilis str. 168 est, nap, ybfK]; acylglycerol lipase (EC 3.1.1.23) [Homo sapiens ABHD12, ABHD2, ABHD6, ABHD16A, LIPE, MGLL; Mus musculus Abhd12, Abhd2, Abhd6, Abhd16a, Lipe, Mgll; Saccharomyces cerevisiae S288C MGL2, YJU3]; lysophospholipase (EC 3.1.1.5) [Homo sapiens LIPC, ASPG, PLA2G4A, PLA2G4B, PLA2G4C, PLA2G15, PLB1, PNPLA6, PNPLA7, PNPLA8, PLA2G6; Mus musculus Lipc, Aspg, Pla2g4a, Pla2g4b, Pla2g4c, Pla2g15, Plb1, Pnpla6, Pnpla7, Pnpla8, Pla2g6; Saccharomyces cerevisiae S288C NTE1, PLB1, PLB2, PLB3; Escherichia coli K-12 pldB, tesA];  (EC 3.1.2); acetyl-CoA hydrolase (EC 3.1.2.1) [Homo sapiens ACOT12, ACOT8, ACAA2; Mus musculus Acot12, Acot8, Acaa2; Saccharomyces cerevisiae S288C ACH1, EAT1]; palmitoyl-CoA hydrolase (EC 3.1.2.2) [Homo sapiens ACOT11, ACOT13, ACOT1, ACOT2, ACOT4, ACOT8, ACOT9, BAAT, ACOT7, MBLAC2, PLA2G6, PPT1; Mus musculus Acot11, Acot13, Acot1, Acot2, Acot3, Acot5, Acot8, Acot9, Baat, Acot7, Mblac2, Pla2g6; Saccharomyces cerevisiae S288C TES1; Escherichia coli K-12 tesA; Arabidopsis thaliana ACH2]; acyl-CoA hydrolase (EC 3.1.2.20) [Saccharomyces cerevisiae S288C ATF1; Escherichia coli K-12 tesB, yigI; Arabidopsis thaliana CNTE1, ACH2]; palmitoyl[protein] hydrolase (EC 3.1.2.22) [Homo sapiens ABHD17A, ABHD17B, ABHD17C, ABHD10, CLN5, CPT1C, DESI1, DESI2, LYPLA1, LYPLA2, LYPLAL1, PPT1; Mus musculus Abhd17a, Abhd17b, Abhd17c, Abhd10, Cln5, Cpt1c, Desi1, Desi2, Lypla1, Lypla2, Lyplal1, Ppt1; Saccharomyces cerevisiae S288C YLR118C]; phenylacetyl-CoA hydrolase (EC 3.1.2.25); acetyl-CoA C-acyltransferase (EC 2.3.1.16) [Homo sapiens HADHB, SCP2, ACAA1, ACAA2; Mus musculus Hadhb, Scp2, Acaa1a, Acaa1b, Acaa2; Saccharomyces cerevisiae S288C POT1; Escherichia coli K-12 fadA, fadI; Arabidopsis thaliana KAT1, PED1, KAT5; Bacillus subtilis subsp. subtilis str. 168 fadA]
   note: natural substrates
   ids: KEGG R01274,R08174; MetaCyc PALMITOYL-COA-HYDROLASE-RXN,RXN-16395,RXN-9624; SABIO-RK 1490,6573; BRENDA BR48147,BS115468
7. palmitoyl-CoA + malonyl-CoA = 3-oxostearoyl-CoA + CO2 + CoA
   enzyme: very-long-chain 3-oxoacyl-CoA synthase (EC 2.3.1.199) [Homo sapiens ELOVL1, ELOVL2, ELOVL3, ELOVL4, ELOVL5, ELOVL6, ELOVL7; Mus musculus Elovl1, Elovl2, Elovl3, Elovl4, Elovl5, Elovl6, Elovl7; Saccharomyces cerevisiae S288C ELO1, ELO2, ELO3; Arabidopsis thaliana FDH, KCS11, KCS12, HIC, KCS14, KCS15, KCS16, KCS17, FAE1, KCS19, KCS1, KCS20]
   note: natural substrates
   ids: KEGG R07758; MetaCyc RXN-9543; SABIO-RK 15890; BRENDA BS435705
8. arachidoyl-CoA + H2O = CoA + arachidate
   enzyme: palmitoyl-CoA hydrolase (EC 3.1.2.2) [Homo sapiens ACOT11, ACOT13, ACOT1, ACOT2, ACOT4, ACOT8, ACOT9, BAAT, ACOT7, MBLAC2, PLA2G6, PPT1; Mus musculus Acot11, Acot13, Acot1, Acot2, Acot3, Acot5, Acot8, Acot9, Baat, Acot7, Mblac2, Pla2g6; Saccharomyces cerevisiae S288C TES1; Escherichia coli K-12 tesA; Arabidopsis thaliana ACH2]; acyl-CoA hydrolase (EC 3.1.2.20) [Saccharomyces cerevisiae S288C ATF1; Escherichia coli K-12 tesB, yigI; Arabidopsis thaliana CNTE1, ACH2]
   note: natural substrates
   ids: KEGG R08175; MetaCyc RXN-9629; SABIO-RK 6594; BRENDA BS360751
9. eicosapentaenoyl-CoA + H2O = CoA + eicosapentaenoate
   enzyme: palmitoyl-CoA hydrolase (EC 3.1.2.2) [Homo sapiens ACOT11, ACOT13, ACOT1, ACOT2, ACOT4, ACOT8, ACOT9, BAAT, ACOT7, MBLAC2, PLA2G6, PPT1; Mus musculus Acot11, Acot13, Acot1, Acot2, Acot3, Acot5, Acot8, Acot9, Baat, Acot7, Mblac2, Pla2g6; Saccharomyces cerevisiae S288C TES1; Escherichia coli K-12 tesA; Arabidopsis thaliana ACH2]; acyl-CoA hydrolase (EC 3.1.2.20) [Saccharomyces cerevisiae S288C ATF1; Escherichia coli K-12 tesB, yigI; Arabidopsis thaliana CNTE1, ACH2]
   note: natural substrates
   ids: KEGG R08179; MetaCyc RXN-13430; BRENDA BS360759
10. docosahexaenoyl-CoA + H2O = CoA + docosahexaenoate
   enzyme: palmitoyl-CoA hydrolase (EC 3.1.2.2) [Homo sapiens ACOT11, ACOT13, ACOT1, ACOT2, ACOT4, ACOT8, ACOT9, BAAT, ACOT7, MBLAC2, PLA2G6, PPT1; Mus musculus Acot11, Acot13, Acot1, Acot2, Acot3, Acot5, Acot8, Acot9, Baat, Acot7, Mblac2, Pla2g6; Saccharomyces cerevisiae S288C TES1; Escherichia coli K-12 tesA; Arabidopsis thaliana ACH2]; acyl-CoA hydrolase (EC 3.1.2.20) [Saccharomyces cerevisiae S288C ATF1; Escherichia coli K-12 tesB, yigI; Arabidopsis thaliana CNTE1, ACH2]
   note: natural substrates
   ids: KEGG R08180; MetaCyc RXN-16063; BRENDA BS360760
11. arachidonoyl-CoA + H2O = CoA + arachidonate
   enzyme: palmitoyl-CoA hydrolase (EC 3.1.2.2) [Homo sapiens ACOT11, ACOT13, ACOT1, ACOT2, ACOT4, ACOT8, ACOT9, BAAT, ACOT7, MBLAC2, PLA2G6, PPT1; Mus musculus Acot11, Acot13, Acot1, Acot2, Acot3, Acot5, Acot8, Acot9, Baat, Acot7, Mblac2, Pla2g6; Saccharomyces cerevisiae S288C TES1; Escherichia coli K-12 tesA; Arabidopsis thaliana ACH2]; acyl-CoA hydrolase (EC 3.1.2.20) [Saccharomyces cerevisiae S288C ATF1; Escherichia coli K-12 tesB, yigI; Arabidopsis thaliana CNTE1, ACH2]; phenylacetyl-CoA hydrolase (EC 3.1.2.25)
   note: natural substrates
   ids: KEGG R08183; SABIO-RK 6601; BRENDA BS360750
12. linolenoyl-CoA + H2O = CoA + linolenoate
   enzyme: palmitoyl-CoA hydrolase (EC 3.1.2.2) [Homo sapiens ACOT11, ACOT13, ACOT1, ACOT2, ACOT4, ACOT8, ACOT9, BAAT, ACOT7, MBLAC2, PLA2G6, PPT1; Mus musculus Acot11, Acot13, Acot1, Acot2, Acot3, Acot5, Acot8, Acot9, Baat, Acot7, Mblac2, Pla2g6; Saccharomyces cerevisiae S288C TES1; Escherichia coli K-12 tesA; Arabidopsis thaliana ACH2]; acyl-CoA hydrolase (EC 3.1.2.20) [Saccharomyces cerevisiae S288C ATF1; Escherichia coli K-12 tesB, yigI; Arabidopsis thaliana CNTE1, ACH2]
   note: natural substrates
   ids: KEGG R08178; SABIO-RK 13583; BRENDA BS360757
13. (11Z,14Z,17Z)-Icosatrienoyl-CoA + H2O <=> CoA + Icosatrienoic acid
   enzyme:  (EC 3.1.2)
   note: natural substrates
   ids: KEGG R08192; MetaCyc RXN-12998
14. 8,11,14-Eicosatrienoyl-CoA + H2O <=> CoA + Dihomo-gamma-linolenate
   enzyme: palmitoyl-CoA hydrolase (EC 3.1.2.2) [Homo sapiens ACOT11, ACOT13, ACOT1, ACOT2, ACOT4, ACOT8, ACOT9, BAAT, ACOT7, MBLAC2, PLA2G6, PPT1; Mus musculus Acot11, Acot13, Acot1, Acot2, Acot3, Acot5, Acot8, Acot9, Baat, Acot7, Mblac2, Pla2g6; Saccharomyces cerevisiae S288C TES1; Escherichia coli K-12 tesA; Arabidopsis thaliana ACH2]
   note: natural substrates
   ids: KEGG R08182; MetaCyc RXN-13435
15. (7Z,10Z,13Z,16Z,19Z)-Docosapentaenoyl-CoA + H2O <=> CoA + (7Z,10Z,13Z,16Z,19Z)-Docosapentaenoic acid
   enzyme:  (EC 3.1.2)
   note: natural substrates
   ids: KEGG R08189; MetaCyc RXN-13446
16. (6Z,9Z,12Z,15Z,18Z,21Z)-Tetracosahexaenoyl-CoA + Oxygen <=> (2E,6Z,9Z,12Z,15Z,18Z,21Z)-Tetracosaheptaenoyl-CoA + Hydrogen peroxide
   enzyme: acyl-CoA oxidase (EC 1.3.3.6) [Homo sapiens ACOX1, ACOX2, ACOX3; Mus musculus Acox1, Acox2, Acox3; Saccharomyces cerevisiae S288C POX1; Arabidopsis thaliana ACX1.2, ACX3.2, ACX1, ACX2, ACX3, ACX4, At3g06690]
   note: natural substrates
   ids: KEGG R07934; MetaCyc RXN-16134
17. (6Z,9Z,12Z,15Z,18Z)-Tetracosapentaenoyl-CoA + Oxygen <=> (2E,6Z,9Z,12Z,15Z,18Z)-Tetracosahexaenoyl-CoA + Hydrogen peroxide
   enzyme: acyl-CoA oxidase (EC 1.3.3.6) [Homo sapiens ACOX1, ACOX2, ACOX3; Mus musculus Acox1, Acox2, Acox3; Saccharomyces cerevisiae S288C POX1; Arabidopsis thaliana ACX1.2, ACX3.2, ACX1, ACX2, ACX3, ACX4, At3g06690]
   note: natural substrates
   ids: KEGG R07950; MetaCyc RXN-17113
18. (4Z,7Z,10Z,13Z,16Z,19Z)-Docosahexaenoyl-CoA + Acetyl-CoA <=> CoA + (6Z,9Z,12Z,15Z,18Z,21Z)-3-Oxotetracosahexaenoyl-CoA
   enzyme: acetyl-CoA C-acyltransferase (EC 2.3.1.16) [Homo sapiens HADHB, SCP2, ACAA1, ACAA2; Mus musculus Hadhb, Scp2, Acaa1a, Acaa1b, Acaa2; Saccharomyces cerevisiae S288C POT1; Escherichia coli K-12 fadA, fadI; Arabidopsis thaliana KAT1, PED1, KAT5; Bacillus subtilis subsp. subtilis str. 168 fadA]; propanoyl-CoA C-acyltransferase (EC 2.3.1.176) [Homo sapiens SCP2; Mus musculus Scp2]
   note: natural substrates
   ids: KEGG R07937; MetaCyc RXN-16137
19. (4Z,7Z,10Z,13Z,16Z)-Docosapentaenoyl-CoA + Acetyl-CoA <=> CoA + (6Z,9Z,12Z,15Z,18Z)-3-Oxotetracosapentaenoyl-CoA
   enzyme: acetyl-CoA C-acyltransferase (EC 2.3.1.16) [Homo sapiens HADHB, SCP2, ACAA1, ACAA2; Mus musculus Hadhb, Scp2, Acaa1a, Acaa1b, Acaa2; Saccharomyces cerevisiae S288C POT1; Escherichia coli K-12 fadA, fadI; Arabidopsis thaliana KAT1, PED1, KAT5; Bacillus subtilis subsp. subtilis str. 168 fadA]; propanoyl-CoA C-acyltransferase (EC 2.3.1.176) [Homo sapiens SCP2; Mus musculus Scp2]
   note: natural substrates
   ids: KEGG R07953; MetaCyc RXN-17116
20. 3-Hydroxyoctadecanoyl-CoA <=> (2E)-Octadecenoyl-CoA + H2O
   enzyme: enoyl-CoA hydratase 2 (EC 4.2.1.119) [Homo sapiens HSD17B4; Mus musculus Hsd17b4; Saccharomyces cerevisiae S288C FOX2; Arabidopsis thaliana ECH2]; very-long-chain (3R)-3-hydroxyacyl-CoA dehydratase (EC 4.2.1.134) [Homo sapiens HACD1, HACD2, HACD3, HACD4; Mus musculus Hacd1, Hacd2, Hacd3, Hacd4; Saccharomyces cerevisiae S288C PHS1; Arabidopsis thaliana PAS2]
   note: natural substrates
   ids: KEGG R07760; MetaCyc RXN-9545
21. Tetracosanoyl-CoA + H2O <=> CoA + Tetracosanoic acid
   enzyme:  (EC 3.1.2); palmitoyl-CoA hydrolase (EC 3.1.2.2) [Homo sapiens ACOT11, ACOT13, ACOT1, ACOT2, ACOT4, ACOT8, ACOT9, BAAT, ACOT7, MBLAC2, PLA2G6, PPT1; Mus musculus Acot11, Acot13, Acot1, Acot2, Acot3, Acot5, Acot8, Acot9, Baat, Acot7, Mblac2, Pla2g6; Saccharomyces cerevisiae S288C TES1; Escherichia coli K-12 tesA; Arabidopsis thaliana ACH2]
   note: natural substrates
   ids: KEGG R08185; SABIO-RK 6587
22. Docosanoyl-CoA + H2O <=> CoA + Docosanoic acid
   enzyme:  (EC 3.1.2); palmitoyl-CoA hydrolase (EC 3.1.2.2) [Homo sapiens ACOT11, ACOT13, ACOT1, ACOT2, ACOT4, ACOT8, ACOT9, BAAT, ACOT7, MBLAC2, PLA2G6, PPT1; Mus musculus Acot11, Acot13, Acot1, Acot2, Acot3, Acot5, Acot8, Acot9, Baat, Acot7, Mblac2, Pla2g6; Saccharomyces cerevisiae S288C TES1; Escherichia coli K-12 tesA; Arabidopsis thaliana ACH2]
   note: natural substrates
   ids: KEGG R08184; SABIO-RK 6600
23. (3R,6Z,9Z,12Z,15Z,18Z,21Z)-3-Hydroxytetracosahexaenoyl-CoA <=> (2E,6Z,9Z,12Z,15Z,18Z,21Z)-Tetracosaheptaenoyl-CoA + H2O
   enzyme: enoyl-CoA hydratase 2 (EC 4.2.1.119) [Homo sapiens HSD17B4; Mus musculus Hsd17b4; Saccharomyces cerevisiae S288C FOX2; Arabidopsis thaliana ECH2]
   note: natural substrates
   ids: KEGG R07935
24. (3R,6Z,9Z,12Z,15Z,18Z,21Z)-3-Hydroxytetracosahexaenoyl-CoA + NAD+ <=> (6Z,9Z,12Z,15Z,18Z,21Z)-3-Oxotetracosahexaenoyl-CoA + NADH + H+
   enzyme:  (EC 1.1.1)
   note: natural substrates
   ids: KEGG R07936
25. (3R,6Z,9Z,12Z,15Z,18Z)-3-Hydroxytetracosapentaenoyl-CoA <=> (2E,6Z,9Z,12Z,15Z,18Z)-Tetracosahexaenoyl-CoA + H2O
   enzyme: enoyl-CoA hydratase 2 (EC 4.2.1.119) [Homo sapiens HSD17B4; Mus musculus Hsd17b4; Saccharomyces cerevisiae S288C FOX2; Arabidopsis thaliana ECH2]
   note: natural substrates
   ids: KEGG R07951
26. (3R,6Z,9Z,12Z,15Z,18Z)-3-Hydroxytetracosapentaenoyl-CoA + NAD+ <=> (6Z,9Z,12Z,15Z,18Z)-3-Oxotetracosapentaenoyl-CoA + NADH + H+
   enzyme:  (EC 1.1.1)
   note: natural substrates
   ids: KEGG R07952
27. Icosenoyl-CoA + H2O <=> CoA + Icosenoic acid
   enzyme:  (EC 3.1.2)
   note: natural substrates
   ids: KEGG R08186
28. Docosenoyl-CoA + H2O <=> CoA + Erucic acid
   enzyme:  (EC 3.1.2)
   note: natural substrates
   ids: KEGG R08187
29. Tetracosenoyl-CoA + H2O <=> CoA + (15Z)-Tetracosenoic acid
   enzyme:  (EC 3.1.2)
   note: natural substrates
   ids: KEGG R08188
30. (11Z,14Z)-Icosadienoyl-CoA + H2O <=> CoA + Icosadienoic acid
   enzyme:  (EC 3.1.2)
   note: natural substrates
   ids: KEGG R08190
31. (7Z,10Z,13Z,16Z)-Docosatetraenoyl-CoA + H2O <=> CoA + Adrenic acid
   enzyme:  (EC 3.1.2)
   note: natural substrates
   ids: KEGG R08191
32. (13Z,16Z)-Docosadienoyl-CoA + H2O <=> CoA + (13Z,16Z)-Docosadienoic acid
   enzyme:  (EC 3.1.2)
   note: natural substrates
   ids: KEGG R08273
33. oleoyl-CoA + H2O = oleic acid + CoA
   enzyme: carboxylesterase (EC 3.1.1.1) [Homo sapiens CES1, CES2, CES3, CES5A, OVCA2; Mus musculus Ces1c, Ces1d, Ces1e, Ces1f, Ces1, Ces3a, Ces3b, Ces5a, Ovca2; Escherichia coli K-12 frsA; Arabidopsis thaliana CXE11, CXE12, CXE13, CXE16, CXE17, CXE18, CXE1, CXE20, CXE2, CXE3, CXE4, CXE5; Bacillus subtilis subsp. subtilis str. 168 est, nap, ybfK]; acetyl-CoA hydrolase (EC 3.1.2.1) [Homo sapiens ACOT12, ACOT8, ACAA2; Mus musculus Acot12, Acot8, Acaa2; Saccharomyces cerevisiae S288C ACH1, EAT1]; palmitoyl-CoA hydrolase (EC 3.1.2.2) [Homo sapiens ACOT11, ACOT13, ACOT1, ACOT2, ACOT4, ACOT8, ACOT9, BAAT, ACOT7, MBLAC2, PLA2G6, PPT1; Mus musculus Acot11, Acot13, Acot1, Acot2, Acot3, Acot5, Acot8, Acot9, Baat, Acot7, Mblac2, Pla2g6; Saccharomyces cerevisiae S288C TES1; Escherichia coli K-12 tesA; Arabidopsis thaliana ACH2]; acyl-CoA hydrolase (EC 3.1.2.20) [Saccharomyces cerevisiae S288C ATF1; Escherichia coli K-12 tesB, yigI; Arabidopsis thaliana CNTE1, ACH2]; palmitoyl[protein] hydrolase (EC 3.1.2.22) [Homo sapiens ABHD17A, ABHD17B, ABHD17C, ABHD10, CLN5, CPT1C, DESI1, DESI2, LYPLA1, LYPLA2, LYPLAL1, PPT1; Mus musculus Abhd17a, Abhd17b, Abhd17c, Abhd10, Cln5, Cpt1c, Desi1, Desi2, Lypla1, Lypla2, Lyplal1, Ppt1; Saccharomyces cerevisiae S288C YLR118C]; acetyl-CoA C-acetyltransferase (EC 2.3.1.9) [Homo sapiens ACAT2, ACAA1, ACAT1, ACAA2; Mus musculus Acat2, Acaa1a, Acaa1b, Acat1, Acaa2; Saccharomyces cerevisiae S288C ERG10; Escherichia coli K-12 atoB, yqeF; Arabidopsis thaliana ACCT1, ACCT2; Bacillus subtilis subsp. subtilis str. 168 mmgA]
   note: natural substrates
   ids: KEGG R08176; MetaCyc RXN-9666; SABIO-RK 6580; BRENDA BS115467
34. gamma-linolenoyl-CoA + H2O = CoA + gamma-linolenoate
   enzyme: palmitoyl-CoA hydrolase (EC 3.1.2.2) [Homo sapiens ACOT11, ACOT13, ACOT1, ACOT2, ACOT4, ACOT8, ACOT9, BAAT, ACOT7, MBLAC2, PLA2G6, PPT1; Mus musculus Acot11, Acot13, Acot1, Acot2, Acot3, Acot5, Acot8, Acot9, Baat, Acot7, Mblac2, Pla2g6; Saccharomyces cerevisiae S288C TES1; Escherichia coli K-12 tesA; Arabidopsis thaliana ACH2]; acyl-CoA hydrolase (EC 3.1.2.20) [Saccharomyces cerevisiae S288C ATF1; Escherichia coli K-12 tesB, yigI; Arabidopsis thaliana CNTE1, ACH2]
   note: natural substrates
   ids: KEGG R08181; BRENDA BS360758
35. 3-oxostearoyl-CoA + NADPH + H+ = 3-hydroxystearoyl-CoA + NADP+
   enzyme:  (EC 1.1.1); very-long-chain 3-oxoacyl-CoA reductase (EC 1.1.1.330) [Homo sapiens HSD17B12; Mus musculus Hsd17b12; Saccharomyces cerevisiae S288C IFA38; Arabidopsis thaliana KCR1]
   note: natural substrates
   ids: KEGG R07759; MetaCyc RXN-9544; BRENDA BS420006
36. (2E)-Octadecenoyl-CoA + NADPH + H+ <=> Stearoyl-CoA + NADP+
   enzyme:  (EC 1.3.1); very-long-chain enoyl-CoA reductase (EC 1.3.1.93) [Homo sapiens TECR; Mus musculus Tecr; Saccharomyces cerevisiae S288C TSC13; Arabidopsis thaliana ECR]
   note: natural substrates
   ids: KEGG R07761; MetaCyc RXN-9546
Gene names in square brackets are Swiss-Prot proteins with that EC number.

Pathway: Biosynthesis of unsaturated fatty acids (KEGG pathway; reactions matched in BKMS-react)